Organism: Homo sapiens

Components:
1. GPAA1 (GPI-anchor transamidase component GPAA1, UniProt O43292)
2. PIGK (GPI-anchor transamidase, UniProt Q92643)
3. PIGT (GPI-anchor transamidase component PIGT, UniProt Q969N2)
4. PIGS (GPI-anchor transamidase component PIGS, UniProt Q96S52)
5. PIGU (GPI-anchor transamidase component PIGU, UniProt Q9H490)

Disease: Intellectual disability-seizures-hypotonia-ophthalmologic-skeletal anomalies syndrome is a rare congenital disorder of glycosylation characterized by neonatal hypotonia, global development delay, developmental regress and severe to profound intellectual disability, infantile onset seizures that are initially associated with febrile episodes with subsequent transition to unprovoked seizures, impaired vision with esotropia and nystagmus, progressive cerebral and cerebellar atrophy, skeletal abnormalities (including brachycephaly, scoliosis, slender long bones, delayed bone age, pectus excavatum and osteopenia), inverted nipples and dysmorphic features including high and narrow forehead, frontal bossing, short nose, depressed nasal bridge, anteverted nares, high palate and wide open mouth consistent with facial hypotonia. Other features may include cardiac abnormalities (such as patent ductus arteriosus, atrial septal defects), urogenital abnormalities (such as nephrocalcinosis, urolithiasis), and low plasma concentration of alkaline phosphatase. [ Orphanet:369837 ]; Glycosylphosphatidylinositol biosynthesis defect 15 (GPIBD15) is an autosomal recessive disorder characterized by delayed psychomotor development, variable intellectual disability, hypotonia, early-onset seizures in most patients, and cerebellar atrophy, resulting in cerebellar signs including gait ataxia and dysarthria. [MONDO:0060627]
EC: 3
Reactome: R-HSA-162690
hu.MAP: huMAP3_04496.1
Evidence: physical interaction evidence used in manual assertion (ECO:0000353); intact:EBI-26873405
References: PMID 12802054, PMID 32156170

Complex: GPI-anchor transamidase complex
Complex Portal accession: CPX-6503
Also called: GPIT complex

Transamidase enzyme complex that transfers the glycosylphosphatidylinositol (GPI) lipid to the newly made GPI protein in the endoplasmic reticulum, replacing the C-terminal GPI attachment signal peptide of a protein with the lipid. GPI is a complex glycolipid with a core structure (phosphoethanolamine-6-mannose-alpha1,2-mannose-alpha1,6-mannose-alpha1,4-glucosamine-alpha1,6-inositol-phospholipid) that functions as a membrane anchor for many cell surface proteins. The complex cleaves the GPI attachment signal peptide between the omega and omega + 1 amino acids, generating a substrate-enzyme intermediate linked by a thioester bond between the omega amino acid carboxyl group and a catalytic cysteine side chain of the enzyme. The thioester bond is attacked by an amino group of the terminal ethanolamine of GPI, completing the transfer of GPI by transamidation

Gene Ontology: endoplasmic reticulum membrane (GO:0005789); GPI-anchor transamidase activity (GO:0003923); GPI-anchor transamidase complex (GO:0042765); attachment of GPI anchor to protein (GO:0016255)